MNXR107915: L-2-aminohexanoate:2-oxoglutarate aminotransferase

Reaction: 2-oxoglutarate (MNXM1368744) + L-2-aminohexanoate (MNXM3290) = 2-oxohexanoate (MNXM3161) + L-glutamate (MNXM741173)
Mass and charge balanced.
EC numbers: 2.6.1.67 (2-aminohexanoate transaminase)

The same reaction in each source database:
- KEGG R03053 (L-2-aminohexanoate:2-oxoglutarate aminotransferase): L-Norleucine + 2-Oxoglutarate <=> 2-Oxohexanoic acid + L-Glutamate
- MetaCyc 2-AMINOHEXANOATE-AMINOTRANSFERASE-RXN: 2-oxoglutarate + L-norleucine <=> L-glutamate + 2-oxohexanoate
- Rhea 23600: L-2-aminohexanoate + 2-oxoglutarate = 2-oxohexanoate + L-glutamate
- ModelSEED rxn02188 (L-2-Aminohexanoate:2-oxoglutarate aminotransferase; 2-aminohexanoate transaminase; L-2-aminohexanoate:2-oxoglutarate aminotransferase; R03053; leucine L-norleucine: 2-oxoglutarate aminotransferase; norleucine (leucine) aminotransferase; norleucine transaminase): 2-Oxoglutarate + L-Norleucine = L-Glutamate + 2-Oxohexanoate
